Causal activity model. Organism: Danio rerio.

1. activity of mgat1b [mutant phenotype: PMID 39189261]
   is causally upstream of or within protein N-linked glycosylation [mutant phenotype: PMID 39189261]
2. activity of mgat1b [mutant phenotype: PMID 39189261]
   is causally upstream of or within neuron projection morphogenesis [mutant phenotype: PMID 39189261]
3. activity of mgat1b [mutant phenotype: PMID 39189261]
   is causally upstream of or within swimming behavior [mutant phenotype: PMID 39189261]

Gene products: mgat1b

Model: Protein N-linked glycosylation enabled by mgat1b Drer